Curated chemical-gene interactions, Comparative Toxicogenomics Database
Organism: organism not stated

The compound binds to protein:
- PPARA, PPARG (PMID 28242381)

The compound results in increased expression of mRNA:
- PPARA, PPARG (PMID 28242381)

The compound results in decreased activity of protein:
- TYR (PMID 16513349)

Interactions in context:
- the compound analog binds to and results in decreased activity of DRD2 protein (PMID 8676355)
- the compound binds to and results in decreased activity of GRM5 protein (PMID 21126874)
- the compound analog binds to and results in increased activity of HTR1A protein (PMID 8676355)
- the compound analog binds to and results in decreased activity of HTR2A protein (PMID 8676355)

Compound: Benzamides (MeSH D001549)
